13,17,21-trimethyldocosa-12,16,20-trien-11-one
Mus musculus, Comparative Toxicogenomics Database, MeSH C509503

Interactions in context:
- [13,17,21-trimethyldocosa-12,16,20-trien-11-one binds to and results in decreased activity of RPE65 protein] which results in decreased abundance of Retinaldehyde (PMID 16411761)
